Pathway figure: Innovative Potential of Statins in Cancer: New Targets for New Therapies
Paper: The Innovative Potential of Statins in Cancer: New Targets for New Therapies. Elisabetta Di Bello, et al. Front Chem. 2020;8:516. PMC7312214, Figure 1
Automatic matches of the figure's words to Homo sapiens gene names (unchecked): KLHL27, CCND1, BAX, PTEN, CDK4, BCL2, ERP44, MYC, CDH1, RHO, MTOR, MMP9, SUFU, SHH, GLI1, NANOG

Caption: (A) Schematic summary of Mevalonate Pathway (MVP) and chemical structure of HMGCR inhibitors mainly studied in cancer (simvastatin, lovastatin, pravastatin, fluvastatin, pitavastatin, atorvastatin and rosuvastatin); the pharmacophore moiety in red and the ring system moiety in blue). (B) Overview of the main molecular targets of statins in cancer. I Antiproliferative effect: statins inhibit the proliferation of cancer cell increasing ER stress markers GRP78 and ERp44, phosphorylating S6 and 4EBP1 and inhibiting mTOR pathway (Okubo et al., ), and inhibiting HDACs (Lin et al., ; Chou et al., ). Statins involve LKB1-AMPK-p38MAPK-p53 survivin signaling cascade thanks to the phosphorylation and acetylation of p53 in cancer cells (Huang et al., ). II Pro-apoptotic effect: statins enhance apoptosis through inhibition of survivin protein expression (see above) (Huang et al., ), by inhibiting HIF-1α/PPAR-γ/PKM2-mediated glycolysis (Feng et al., ), induce caspase 3/7/8/9 protease, decrease the expression of cyclin D1 and CDK4 Bcl-XL (Okubo et al., ), and block the transcription factors NF-κB (Lee et al., ; Branvall et al., ). III Migration and invasion inhibition: statins induce T-cell suppression and B-cell survival (Branvall et al., ), and enhance the WT p53-dependent autophagy (Chou et al., ). IV Effects in CSC: statins can reduce the expression of Sonic Hedgehog (Shh) and consequently, the migration and invasion of cancer cells (Yin et al., ). Other cancerogenic pathways are reviewed in Iannelli et al. ().
